20-alpha-dihydrodydrogesterone
Homo sapiens, Comparative Toxicogenomics Database, MeSH C514239

20-alpha-dihydrodydrogesterone results in decreased activity of protein:
- AKR1C2 (PMID 22245609)
